GDP-mannose (cpd00083) in ModelSEED biochemistry

formula C16H23N5O16P2, charge -2, mass 603.0; SMILES Nc1nc2c(ncn2[C@@H]2O[C@H](COP(=O)([O-])OP(=O)([O-])O[C@H]3O[C@H](CO)[C@@H](O)[C@H](O)[C@@H]3O)[C@@H](O)[C@H]2O)c(=O)[nH]1; InChIKey MVMSCBBUIHUTGJ-GDJBGNAASA-L

Synonyms: GDP-D-mannose; GDP-alpha-D-mannose; GDP-alpha-D-mannose dianion; guanosine 5'-[3-(alpha-D-mannopyranosyl) diphosphate]; guanosine 5'-diphospho-D-mannose; guanosine diphosphate mannose; guanosine diphosphomannose; guanosine pyrophosphate mannose

KEGG C00096, G10614; MetaCyc GDP-MANNOSE; ChEBI 57527; BiGG gdpmann

Formed in:
- GDP + H+ + D-Mannose1-phosphate <=> Phosphate + GDP-mannose (rxn00640, EC 2.7.7.22)
- GTP + H+ + D-Mannose1-phosphate <=> PPi + GDP-mannose (rxn00641, EC 2.7.7.13)
- GDP => GDP-mannose (rxn05907, EC 2.4.1.-, 2.4.1.32)
- GMP => GDP-mannose (rxn06533, EC 2.7.8.9)
- GDP-mannose [inside] + GMP [outside] <=> GDP-mannose [outside] + GMP [inside] (rxn13296)
- D-Mannose1-phosphate + GDP-L-galactose <=> GDP-mannose + alpha-L-galactose-1-phosphate (rxn26759)
- GDP-glucose <=> GDP-mannose (rxn26761)
- GDP-mannose [outside] <=> GDP-mannose [inside] (rxn29906)
- D-Mannose1-phosphate + GDP-L-galactose <=> GDP-mannose + L-Galactose 1-phosphate (rxn32839)
- GDP + H+ => GDP-mannose + Glycerate (rxn47430, EC 2.4.1.269)
- GDP-glucose + D-Mannose1-phosphate <=> GDP-mannose + Glucose-1-phosphate (rxn56003)
Consumed in:
- H2O + 2 NAD + GDP-mannose <=> 2 NADH + 3 H+ + GDP-D-mannuronate (rxn00638, EC 1.1.1.132)
- H2O + GDP-mannose => 2 H+ + GMP + D-Mannose1-phosphate (rxn00639, EC 3.6.1.-, 3.6.1.21)
- GDP-mannose => H2O + GDP-4-dehydro-D-rhamnose (rxn00642, EC 4.2.1.47)
- GDP-mannose <=> GDP-L-galactose (rxn00643, EC 5.1.3.18)
- GDP-mannose + 3-Phosphoglycerate <=> GDP + H+ + 2-(alpha-D-Mannosyl)-3-phosphoglycerate (rxn04021, EC 2.4.1.217)
- GDP-mannose + Undecaprenylphosphate <=> GDP + D-Mannosyl-1-phosphoundecaprenol (rxn05021, EC 2.4.1.54)
- GDP-mannose + Dolichyl phosphate <=> GDP + Dolichyl phosphate D-mannose (rxn05918, EC 2.4.1.83)
- GDP-mannose + Heteroglycan <=> GDP + 2-alpha-D-Mannosylheteroglycan (rxn06479, EC 2.4.1.48)
- GDP-mannose + Heteroglycan <=> GDP + 3-alpha-D-Mannosylheteroglycan (rxn06480, EC 2.4.1.48)
- GDP-mannose + tRNA(Asp)-queuosine <=> GDP + H+ + tRNA(Asp)-O-5''-beta-D-mannosylqueuosine (rxn06582, EC 2.4.1.110)
- GDP-mannose + Chitobiosyldiphosphodolichol <=> GDP + H+ + alpha-D-Mannosylchitobiosyldiphosphodolichol (rxn06656, EC 2.4.1.-)
- GDP-mannose + Chitobiosyldiphosphodolichol <=> GDP + H+ + Man-beta1->4GlcNAc-beta1->4GlcNAc-PP-Dol (rxn06712, EC 2.4.1.142)
- GDP-mannose + Man-beta1->4GlcNAc-beta1->4GlcNAc-PP-Dol <=> GDP + H+ + Man-alpha1->3Man-beta1->4GlcNAc-beta1->4GlcNAc-PP-Dol (rxn06834, EC 2.4.1.132)
- GDP-mannose <=> GDP-L-gulose (rxn07487, EC 5.1.3.-, 5.1.3.18)
- H2O + GDP-mannose => GDP + H+ + D-Mannose (rxn08599)
- GDP-mannose + alpha-D-mannosyl-beta-D-mannosyl-diacylchitobiosyldiphosphodolichol <=> GDP + H+ + (alpha-D-mannosyl)2-beta-D-mannosyl-diacetylchitobiosyldiphosphodolichol (rxn09506)
- GDP-mannose + Man-beta1->4GlcNAc-beta1->4GlcNAc-PP-Dol <=> GDP + alpha-D-mannosyl-beta-D-mannosyl-diacylchitobiosyldiphosphodolichol (rxn09507)
- GDP-mannose + (alpha-D-mannosyl)3-beta-D-mannosyl-diacetylchitodiphosphodolichol <=> GDP + (alpha-D-Mannosyl)4-beta-D-mannosyl-diacetylchitobiosyldiphosphodolichol (rxn09508)
- GDP-mannose + (alpha-D-mannosyl)2-beta-D-mannosyl-diacetylchitobiosyldiphosphodolichol <=> GDP + H+ + (alpha-D-mannosyl)3-beta-D-mannosyl-diacetylchitodiphosphodolichol (rxn09509)
- GDP-mannose [inside] + Dolichyl phosphate [inside] <=> GDP [inside] + Dolichyl phosphate D-mannose [outside] (rxn09510)
- GDP-mannose + 0.01 Inositol phosphorylceramide, ceramide-3 (26C), yeast-specific <=> GDP + H+ + 0.01 mannose-inositol phosphorylceramide, ceramide-3 (26C) (rxn09582)
- GDP-mannose + 0.01 Inositol phosphorylceramide, ceramide-3 (24C), yeast-specific <=> GDP + H+ + 0.01 mannose-inositol phosphorylceramide, ceramide-3 (24C), yeast-specific (rxn09583)
- GDP-mannose + 0.01 Inositol phosphorylceramide, ceramide-2 (26C), yeast-specific <=> GDP + H+ + 0.01 mannose-inositol phosphorylceramide, ceramide-2 (26C), yeast-specific (rxn09584)
- GDP-mannose + 0.01 Inositol phosphorylceramide, ceramide-2 (24C), yeast-specific <=> GDP + H+ + 0.01 mannose-inositol phosphorylceramide, ceramide-2 (24C), yeast-specific (rxn09585)
- GDP-mannose + 0.01 Inositol phosphorylceramide, ceramide-1 (26C), yeast-specific <=> GDP + H+ + 0.01 mannose-inositol phosphorylceramide, ceramide-1 (26C), yeast-specific (rxn09586)
- GDP-mannose + 0.01 Inositol phosphorylceramide, ceramide-1 (24C), yeast-specific <=> GDP + H+ + 0.01 mannose-inositol phosphorylceramide, ceramide-1 (24C), yeast-specific (rxn09587)
- GDP-mannose + phosphatidylinositol mannoside tetra-mannose (tuberculosis) <=> GDP + H+ + phosphatidylinositol mannoside penta-mannose (tuberculosis) (rxn10684)
- 3 GDP-mannose + hexa arabinofuranoside <=> 3 GDP + 3 H+ + mannose capped hexa arabinofuranoside (rxn10686)
- GDP-mannose + phosphatidylinositol mannoside di-mannose (tuberculosis) <=> GDP + H+ + phosphatidylinositol mannoside tri-mannose (tuberculosis) (rxn10701)
- GDP-mannose + phosphatidylinositol mannoside penta-mannose (tuberculosis) <=> GDP + H+ + phosphatidylinositol mannoside hexa-mannose (tuberculosis) (rxn10711)
- GDP-mannose + phosphatidyl 1D myo inositol (C16:0, C19:0) <=> GDP + H+ + phosphatidylinositol mannoside (tuberculosis) (rxn10734)
- GDP-mannose + phosphatidylinositol mannoside (tuberculosis) <=> GDP + H+ + phosphatidylinositol mannoside di-mannose (tuberculosis) (rxn10743)
- GDP-mannose + phosphatidylinositol mannoside tri-mannose (tuberculosis) <=> GDP + H+ + phosphatidylinositol mannoside tetra-mannose (tuberculosis) (rxn10745)
- GDP-mannose + (E,E,E,E,E,E,E,Z,Z) decaprenyl phosphate <=> GDP + H+ + (E,E,E,E,E,E,E,Z,Z) decaprenyl mannose phosphate (rxn10751)
- GDP-mannose + acyl phosphatidylinositol mannoside (tuberculosis) <=> GDP + H+ + acyl phosphatidylinositol mannoside di-mannose (tuberculosis) (rxn10757)
- GDP-mannose + DMAPP <=> GDP + M_Polyprenyl_mannose (rxn11358)
- GDP-mannose + Glucomannan <=> GDP + H+ + Glucomannan longer by one mannose unit (rxn11575, EC 2.4.1.32)
- GDP-mannose + Phosphomannan <=> H+ + GMP + Phosphomannan mannosephosphate (rxn11581, EC 2.7.8.9)
- 1.67 UDP-glucose + 1.66 GDP-mannose + 1.67 dTDP-rhamnose <=> 0.67 UDP + 1.66 GDP + 1.67 dTDP + generic udp-polysaccharide (rxn12335)
- GDP-mannose + inositol-phosphoryl-D-ceramide <=> GDP + mannose-inositol-P-D-ceramide (rxn12882)
- GDP-mannose + inositol-phosphoryl-P-ceramide <=> GDP + mannose-inositol-P-P-ceramide (rxn12883)
- GDP-mannose + DMAPP <=> GDP + Polyprenyl-mannose (rxn13530)
- GDP-mannose + alpha-L-Rhamnosyl-(1->3)-alpha-D-galactosyl-diphosphoundecaprenol <=> GDP + H+ + D-Mannosyl-L-rhamnosyl-D-galactose-1-diphospholipid (rxn13955, EC 2.4.1.-)
- D-fructose-6-phosphate + GDP-mannose <=> GDP + H+ + Mannosylfructose 6-phosphate (rxn14357, EC 2.4.1.246)
- GDP-mannose <=> GDP + Mannan (rxn15089, EC 2.4.1.-)
- GDP-mannose + beta-D-Fructose 6-phosphate <=> GDP + H+ + Mannosylfructose 6-phosphate (rxn15878, EC 2.4.1.246)
- GDP-mannose + Glycerate <=> GDP + H+ + alpha-Mannosylglycerate (rxn16509, EC 2.4.1.269)
- GDP-mannose + 2-O-(alpha-D-Glucopyranosyl)-3-phospho-D-glycerate <=> GDP + H+ + 2-O-[2-O-(alpha-D-Mannopyranosyl)-alpha-D-glucopyranosyl]-3-phospho-D-glycerate (rxn16510, EC 2.4.1.270)
- GDP-mannose + D-Glc-beta-(1->4)-Glc-alpha-1-diphospho-ditrans,octacis-undecaprenol <=> GDP + H+ + D-Man-alpha-(1->3)-D-Glc-beta-(1->4)-D-Glc-alpha-1-diphospho-ditrans,octacis-undecaprenol (rxn16581, EC 2.4.1.252)
- GDP-mannose + D-GlcA-beta-(1->2)-D-Man-alpha-(1->3)-D-Glc-beta-(1->4)-D-Glc-alpha-1-diphospho-ditrans,octacis-undecaprenol <=> GDP + H+ + D-Man-beta-(1->4)-GlcA-beta-(1->2)-D-Man-alpha-(1->3)-D-Glc-beta-(1->4)-D-Glc-alpha-1-diphospho-ditrans,octacis-undecaprenol (rxn16582, EC 2.4.1.251)
- GDP-mannose + tRNAs-Asp-with-queuosine <=> GDP + H+ + CPD-8536 (rxn17496, EC 2.4.1.110)
- GDP-mannose + NN-DIACETYLCHITOBIOSYLDIPHOSPHODOLICHO <=> GDP + H+ + ALPHA-D-MANNOSYLCHITOBIO (rxn17521, EC 2.4.1.142)
- GDP-mannose + Lipid-linked-mannosyl-oligos <=> Lipid-linked-16-mannosyl-mannose-oligos (rxn17581, EC 2.4.1.232)
- GDP-mannose + Heteroglycans <=> GDP + 2-Alpha-Mannosyl-Heteroglycans (rxn17603, EC 2.4.1.48)
- GDP-mannose + Phosphatidylinositol <=> GDP + H+ + 1-phosphatidyl-myo-inositol 2-mannose (rxn17608, EC 2.4.1.57)
- GDP-mannose + DOLICHOLP <=> GDP + CPD-171 (rxn17615, EC 2.4.1.83)
- H2O + GDP-mannose => GDP + H+ + MANNOSE (rxn19770, EC 3.2.1.-)
- GDP-mannose + D-Glc-beta-(1,4)-Glc-alpha-1-diphosphoundecaprenol <=> GDP + H+ + D-Man-alpha-(1,3)-D-Glc-beta-(1,4)-Glc-alpha-1-diphosphoundecaprenol (rxn22135, EC 2.4.1.252)
- GDP-mannose + GlcA-beta-(1,2)-D-Man-alpha-(1,3)-D-Glc-beta-(1,4)-Glc-alpha-1-diphosphoundecaprenol <=> GDP + H+ + D-Man-beta-(1->4)-GlcA-beta-(1->2)-D-Man-alpha-(1->3)-D-Glc-beta-(1->4)-D-Glc-alpha-1-diphospho-ditrans,octacis-undecaprenol (rxn22136, EC 2.4.1.251)
- GDP-mannose + 2-O-(alpha-D-Glucopyranosyl)-3-phospho-D-glycerate <=> GDP + H+ + 2-[2-O-(alpha-D-mannopyranosyl)-alpha-D-glucopyranosyl]-3-phospho-D-glycerate (rxn22324, EC 2.4.1.270)
- GDP-mannose + 2-O-(alpha-D-Glucopyranosyl)-D-glycerate <=> GDP + H+ + 2-[2-O-(alpha-D-mannopyranosyl)-alpha-D-glucopyranosyl]-D-glycerate (rxn22341)
- GDP-mannose + ALPHA-D-MANNOSYLCHITOBIO <=> GDP + H+ + CPD-5161 (rxn24081, EC 2.4.1.132)
- GDP-mannose + CPD-5161 <=> GDP + H+ + CPD-5162 (rxn24083, EC 2.4.1.257)
- 2 GDP-mannose + CPD-5162 <=> 2 GDP + 2 H+ + CPD-5164 (rxn24085, EC 2.4.1.131)
- GDP-mannose + Heteroglycans <=> GDP + 3-Alpha-Mannosyl-Heteroglycans (rxn24550, EC 2.4.1.48)
- GDP-mannose + IPC <=> GDP + MIPC (rxn26749, EC 2.4.1.-)
- GDP-mannose + Lipid-linked-mannosyl-oligos <=> Lipid-linked-13-mannosyl-mannose-oligos (rxn27513, EC 2.4.1.132)
- GDP-mannose + CPD-5163 <=> GDP + H+ + CPD-5164 (rxn28312)
- GDP-mannose + Undecaprenyl diphosphate galactose-rhamnose <=> GDP + H+ + Undecaprenyl diphosphate galactose-rhamnose-mannose (rxn30537)
- GDP-mannose + CPD-5162 <=> GDP + H+ + CPD-5163 (rxn30856)
- GDP-mannose + Chitobiosyldiphosphodolichol <=> GDP + G00003 (rxn31286, EC 2.4.1.142)
- GDP-mannose + G00003 <=> GDP + G00004 (rxn31287, EC 2.4.1.132)
- GDP-mannose + G10526 <=> GDP + G00006 (rxn31300, EC 2.4.1.131)
- GDP-mannose + Glycan <=> GDP + (GlcNAc)2(Man)1(PP-Dol)1 (rxn31487)
- GDP-mannose + (GlcNAc)2(Man)1(PP-Dol)1 <=> GDP + (GlcNAc)2(Man)2(PP-Dol)1 (rxn31488)
- GDP-mannose + G00002 <=> GDP + (GlcNAc)2(Man)1(PP-Dol)1 (rxn31712, EC 2.4.1.142)
- GDP-mannose + (GlcNAc)2(Man)4(PP-Dol)1 <=> GDP + (GlcNAc)2(Man)5(PP-Dol)1 (rxn31715, EC 2.4.1.131)
- GDP-mannose + Dolichyl phosphate <=> GDP + CPD-171 (rxn32448, EC 2.4.1.83)
- GDP-mannose + G00005 <=> GDP + G10526 (rxn34317)
- GDP-mannose + G00004 <=> GDP + G00005 (rxn34318)
- GDP-mannose + Asn(-b1)GlcNAc(4-b1)GlcNAc(4-b1)Man[(6-a1)Man[(6-a1)Man(2-a1)Man](3-a1)Man](3-a1)Man(2-a1)Man(2-a1)Man <=> GDP + H+ + Asn(-b1)GlcNAc(4-b1)GlcNAc(4-b1)Man[(6-a1)Man[(6-a1)Man(2-a1)Man](3-a1)Man](3-a1)Man[(6-a1)Man](2-a1)Man(2-a1)Man (rxn35248)
- GDP-mannose + PP-Dol(-a1)GlcNAc(4-b1)GlcNAc <=> GDP + H+ + PP-Dol(-a1)GlcNAc(4-b1)GlcNAc(4-b1)Man (rxn35285)
- GDP-mannose + PP-Dol(-a1)GlcNAc(4-b1)GlcNAc(4-b1)Man[(6-a1)Man](3-a1)Man <=> GDP + H+ + PP-Dol(-a1)GlcNAc(4-b1)GlcNAc(4-b1)Man[(6-a1)Man](3-a1)Man(2-a1)Man (rxn35293)
- GDP-mannose + PP-Dol(-a1)GlcNAc(4-b1)GlcNAc(4-b1)Man[(6-a1)Man](3-a1)Man(2-a1)Man <=> GDP + H+ + PP-Dol(-a1)GlcNAc(4-b1)GlcNAc(4-b1)Man[(6-a1)Man](3-a1)Man(2-a1)Man(2-a1)Man (rxn35294)
- GDP-mannose + PP-Dol(-a1)GlcNAc(4-b1)GlcNAc(4-b1)Man <=> GDP + H+ + PP-Dol(-a1)GlcNAc(4-b1)GlcNAc(4-b1)Man(3-a1)Man (rxn35297)
- GDP-mannose + PP-Dol(-a1)GlcNAc(4-b1)GlcNAc(4-b1)Man(3-a1)Man <=> GDP + H+ + PP-Dol(-a1)GlcNAc(4-b1)GlcNAc(4-b1)Man[(6-a1)Man](3-a1)Man (rxn35298)
- GDP-mannose + N,N'-Chitobiosyldiphosphodolichol <=> GDP + (GlcNAc)2(Man)1(PP-Dol)1 (rxn39567)
- GDP-mannose + (GlcNAc)2(Man)3(PP-Dol)1 <=> GDP + (GlcNAc)2(Man)4(PP-Dol)1 (rxn39611)
- GDP-mannose <=> GDP + (Man)1(*)2 (rxn39654)
- GDP-mannose + (GlcNAc)2(Man)2(PP-Dol)1 <=> GDP + (GlcNAc)2(Man)3(PP-Dol)1 (rxn39666)
- GDP-mannose + (GlcNAc)2(Man)9(Asn)1 <=> GDP + (GlcNAc)2(Man)8(Asn)1 (rxn39783)
- GDP-mannose + di-trans,poly-cis-Undecaprenyl phosphate <=> GDP + D-Mannosyl-1-phosphoundecaprenol (rxn39801, EC 2.4.1.54)
- GDP-mannose + (GlcNAc)2(Man)8(Asn)1 <=> GDP + (GlcNAc)2(Man)9(Asn)1 (rxn39916)
- GDP-mannose + (Man)1(Ser/Thr)1 <=> GDP + (Man)2(Ser/Thr)1 (rxn39941)
- GDP-mannose + (Man)2(Ser/Thr)1 <=> GDP + (Man)3(Ser/Thr)1 (rxn39942)
- GDP-mannose + (Man)3(Ser/Thr)1 <=> GDP + (Man)4(Ser/Thr)1 (rxn39943)
- GDP-mannose + (Man)4(Ser/Thr)1 <=> GDP + (Man)5(Ser/Thr)1 (rxn39944)
- GDP-mannose + L-1-phosphatidyl-inositols <=> GDP + H+ + 1-phosphatidyl-myo-inositol 2-mannose (rxn40686, EC 2.4.1.345)
- GDP-mannose + Undecaprenyl diphospho N-acetyl-glucosamine <=> GDP + H+ + Man-GlcNAc-PP-undecaprenol (rxn40767, EC 2.4.1.348)
- GDP-mannose + C32-phosphomycoketide <=> GDP + C32 beta-D-mannosyl phosphomycoketide (rxn41114, EC 2.4.1.M6)
- GDP-mannose + Heteroglycans <=> GDP (rxn41847, EC 2.4.1.48)
- 4 GDP-mannose + alpha-D-Man-(1->3)-alpha-D-Man-(1->3)-alpha-D-Man-(1->2)-alpha-D-Man-(1->2)-alpha-D-Man-(1->3)-alpha-D-Man-(1->3)-alpha-Man-(1->3)-alpha-D-GlcNAc-diphospho-ditrans,octacis-undecaprenol <=> 4 GDP + 4 H+ + CPD-20071 (rxn41936, EC 2.4.1.dh)
- GDP-mannose + Man-12-Man-Proteins <=> GDP + H+ (rxn42186)
- GDP-mannose + Man-GlcNAc-PP-undecaprenol <=> GDP + H+ + Man2-GlcNAc-PP-undecaprenol (rxn42607, EC 2.4.1.349)
- GDP-mannose + Phosphatidyl-myo-inositol-Man-6-acyl-Man <=> GDP + H+ + AcPIM3 (rxn42967, EC 2.4.1.M20)
- GDP-mannose + 1-phosphatidyl-myo-inositol 2-mannose <=> GDP + H+ + CPD-19886 (rxn43234, EC 2.4.1.346)
- GDP-mannose + O-D-MANNOSYL-PROTEIN <=> GDP + H+ + Man-12-Man-Proteins (rxn43362)
- 2 GDP-mannose + CPD-20071 <=> 2 GDP + 2 H+ + alpha-D-Man-(1->2)-alpha-D-Man-(1->2)-[alpha-D-Man-(1->3)-alpha-D-Man-(1->3)-alpha-D-Man-(1->2)-alpha-D-Man-(1->2)]n-alpha-D-Man-(1->3)-alpha-D-Man-(1->3)-alpha-D-Man-(1->3)-alpha-D-GlcNAc-diphospho-ditrans,octacis-undecaprenol (rxn43752)
- GDP-mannose + Decaprenol phosphate <=> GDP + beta-D-Mannosylphosphodecaprenol (rxn43812, EC 2.4.1.M22)
- GDP-mannose + omega-saturated C55 dolichol phosphate <=> GDP + beta-D-mannosyl-(C55 omega-saturated dolichyl phosphate) (rxn43915, EC 2.4.1.83)
- GDP-mannose + IPC <=> GDP + H+ (rxn43960)
- GDP-mannose + Man8GlcNAc2-protein-A123B13 <=> GDP + H+ + Man-16-Man8GlcNAc2-proteins (rxn44244, EC 2.4.1.232)
- GDP-mannose + Man-12-Man-12-Man-Proteins <=> GDP + H+ (rxn44491)
- GDP-mannose + Man-13-Man-12-Man-12-Man-Proteins <=> GDP + H+ (rxn44703)
- GDP-mannose + Man-16-Man8GlcNAc2-proteins <=> GDP + H+ + Man10GlcNAc2-proteins (rxn45760)
- GDP-mannose + Mycoketide-Phosphates <=> GDP + CPD-18607 (rxn45931)
- GDP-mannose + Phosphatidyl-myo-inositol-6-acyl-mannose <=> GDP + H+ + Phosphatidyl-myo-inositol-Man-6-acyl-Man (rxn45977)
- GDP-mannose + Man2-GlcNAc-PP-undecaprenol <=> GDP + H+ + Man3-GlcNAc-PP-undecaprenol (rxn46588)
- 4 GDP-mannose + Man3-GlcNAc-PP-undecaprenol <=> 4 GDP + 4 H+ + alpha-D-Man-(1->3)-alpha-D-Man-(1->3)-alpha-D-Man-(1->2)-alpha-D-Man-(1->2)-alpha-D-Man-(1->3)-alpha-D-Man-(1->3)-alpha-Man-(1->3)-alpha-D-GlcNAc-diphospho-ditrans,octacis-undecaprenol (rxn47878)
- GDP-mannose + queuosine(34) in tRNA(Asp) <=> GDP + H+ + O-4''-alpha-D-mannosylqueuosine(34) in tRNA(Asp) (rxn48792)
- 2 GDP-mannose + [alpha-D-Man-(1->3)-alpha-D-Man-(1->3)-alpha-D-Man-(1->2)-alpha-D-Man-(1->2)](n)-alpha-D-Man-(1->3)-alpha-D-Man-(1->3)-alpha-D-Man-(1->3)-alpha-D-GlcNAc-di-trans,octa-cis-undecaprenyl diphosphate <=> 2 GDP + 2 H+ + alpha-D-Man-(1->2)-alpha-D-Man-(1->2)-[alpha-D-Man-(1->3)-alpha-D-Man-(1->3)-alpha-D-Man-(1->2)-alpha-D-Man-(1->2)](n)-alpha-D-Man-(1->3)-alpha-D-Man-(1->3)-alpha-D-Man-(1->3)-alpha-D-GlcNAc-di-trans,octa-cis-undecaprenyl diphosphate (rxn48859)
- GDP-mannose + Chitobiosyldiphosphodolichol <=> GDP + H+ + beta-D-Man-(1->4)-beta-D-GlcNAc-(1->4)-alpha-D-GlcNAc-diphosphodolichol (rxn48865)
- GDP-mannose + Dolichyl phosphate <=> GDP + Dolichyl beta-D-mannosyl phosphate (rxn49393)
- GDP-mannose + beta-D-Man-(1->4)-beta-D-GlcNAc-(1->4)-alpha-D-GlcNAc-diphosphodolichol <=> GDP + H+ + alpha-D-Man-(1->3)-beta-D-Man-(1->4)-beta-D-GlcNAc-(1->4)-alpha-D-GlcNAc-diphosphodolichol (rxn49882)
- GDP-mannose + alpha-D-Man-(1->3)-beta-D-Man-(1->4)-beta-D-GlcNAc-(1->4)-alpha-D-GlcNAc-diphosphodolichol <=> GDP + H+ + alpha-D-Man-(1->3)-[alpha-D-Man-(1->6)]-beta-D-Man-(1->4)-beta-D-GlcNAc-(1->4)-alpha-D-GlcNAc-diphosphodolichol (rxn49883)
- 2 GDP-mannose + alpha-D-Man-(1->3)-[alpha-D-Man-(1->6)]-beta-D-Man-(1->4)-beta-D-GlcNAc-(1->4)-alpha-D-GlcNAc-diphosphodolichol <=> 2 GDP + 2 H+ + alpha-D-Man-(1->2)-alpha-D-Man-(1->2)-alpha-D-Man-(1->3)-[alpha-D-Man-(1->6)]-beta-D-Man-(1->4)-beta-D-GlcNAc-(1->4)-alpha-D-GlcNAc-diphosphodolichol (rxn49884)
- GDP-mannose + IPC-1 (C24) <=> GDP + H+ + mannosyl-alpha-1->6-inositol phospho-N-tetracosanoylsphinganine (rxn50246)
- GDP-mannose + an inositol-1-phosphophytoceramide <=> GDP + H+ + a mannosylinositol-1-phosphophytoceramide (rxn50247)
- GDP-mannose + an N-acyl-(4R)-4-hydroxysphinganine-1-phosphoinositol <=> GDP + H+ + mannosylinositol phosphorylphytoceramide (rxn50414)
- GDP-mannose + a 1,2-diacyl-sn-glycero-3-phospho-[alpha-D-6-acyl-mannopyranosyl-(1<->6)-D-myo-inositol] <=> GDP + H+ + Phosphatidyl-myo-inositol-Man-6-acyl-Man (rxn53313)
- 2 GDP-mannose + Man-GlcNAc-PP-undecaprenol <=> 2 GDP + 2 H+ + Man3-GlcNAc-PP-undecaprenol (rxn53473)
- 2 GDP-mannose + alpha-D-Man-(1->2)-alpha-D-Man-(1->2)-[alpha-D-Man-(1->3)-alpha-D-Man-(1->3)-alpha-D-Man-(1->2)-alpha-D-Man-(1->2)](n)-alpha-D-Man-(1->3)-alpha-D-Man-(1->3)-alpha-D-Man-(1->3)-alpha-D-GlcNAc-di-trans,octa-cis-undecaprenyl diphosphate <=> 2 GDP + 2 H+ + [alpha-D-Man-(1->3)-alpha-D-Man-(1->3)-alpha-D-Man-(1->2)-alpha-D-Man-(1->2)](n+1)-alpha-D-Man-(1->3)-alpha-D-Man-(1->3)-alpha-D-Man-(1->3)-alpha-D-GlcNAc-di-trans,octa-cis-undecaprenyl diphosphate (rxn53802)
- GDP-mannose + an inositol-1-phospho-N-(2-hydroxyacyl)-4R-hydroxysphingoid base <=> GDP + a mannosylinositol-1-phospho-N-(2-hydroxyacyl)-4R-hydroxysphingoid base (rxn53915)
- GDP-mannose + an inositol-1-phosphodihydroceramide <=> GDP + H+ + a mannosylinositol-1-phosphoceramide (rxn53926)
- GDP-mannose + an inositol-1-phosphoceramide <=> GDP + H+ + a mannosylinositol-1-phospho-N-acyl-sphingoid base (rxn53997)
- 2 GDP-mannose + DIP <=> 2 GDP + 2 H+ + 2-O-(beta-D-mannosyl-(1->2)-beta-D-mannosyl)-bis(myo-inositol) 1,3'-phosphate (rxn54606)
- GDP-mannose + DIP <=> GDP + H+ + 2-O-(beta-D-mannosyl)-bis(myo-inositol) 1,3'-phosphate (rxn54607)
- GDP-mannose + 2-O-(beta-D-mannosyl)-bis(myo-inositol) 1,3'-phosphate <=> GDP + H+ + 2-O-(beta-D-mannosyl-(1->2)-beta-D-mannosyl)-bis(myo-inositol) 1,3'-phosphate (rxn54608)
- GDP-mannose + an inositol-1-phospho-N-(2-hydroxy-very-long-chain fatty acyl)-4R-hydroxysphingoid base <=> GDP + an alpha-D-mannosyl-(1<->6)-1D-myo-inositol-1-phospho-N-(2-hydroxy-very-long-chain fatty acyl)-(R)-4-hydroxysphingoid base (rxn55068)
- GDP-mannose + [(1->2)-beta-D-mannosyl](n) <=> GDP + H+ + [(1->2)-beta-D-mannosyl](n+1) (rxn55095)
- GDP-mannose + a 1D-myo-inositol-1-phospho-N-[(R)-2-hydroxy-very-long-chain fatty acyl]-(R)-4-hydroxysphingoid base <=> GDP + an alpha-D-mannosyl-(1<->6)-1D-myo-inositol-1-phospho-N-[(R)-2-hydroxy-very-long-chain fatty acyl]-(R)-4-hydroxysphingoid base (rxn55722)
- GDP-mannose + an inositol-1-phospho-N-(2-hydroxyacyl)-4R-hydroxysphingoid base <=> GDP + H+ + an alpha-D-mannosylinositol-1-phospho-N-(2-hydroxyacyl)-4R-hydroxysphingoid base (rxn56067)
- GDP-mannose + an inositol-1-phosphodihydroceramide <=> GDP + H+ + an alpha-D-mannosylinositol-1-phosphodihydroceramide (rxn56068)
- GDP-mannose + an inositol-1-phosphoceramide <=> GDP + H+ + an alpha-mannosylinositol-1-phosphoceramide (rxn56070)
- GDP-mannose + N-Acetyl-alpha-D-galactosaminyl-diphospho-ditrans,octacis-undecaprenol <=> GDP + H+ + alpha-D-mannosyl-(1->3)-N-acetyl-alpha-D-galctosaminyl-1-diphospho-di-trans,octa-cis-undecaprenol (rxn56096)
- GDP-mannose + alpha-L-Rhamnosyl-(1->3)-alpha-D-galactosyl-diphosphoundecaprenol <=> GDP + H+ + beta-D-Man-(1->4)-alpha-L-Rha-(1->3)-alpha-D-Gal-diphospho-di-trans,octa-cis-undecaprenol (rxn56207)
- GDP-mannose + alpha-D-Galactosyl-diphosphoundecaprenol <=> GDP + H+ + alpha-D-mannosyl-(1->3)-alpha-D-galactosyl-diphospho-di-trans,octa-cis-undecaprenol (rxn56208)
- GDP-mannose + alpha-D-mannosyl-(1->3)-alpha-D-galactosyl-diphospho-di-trans,octa-cis-undecaprenol <=> GDP + H+ + alpha-D-Man-(1->2)-alpha-D-Man-(1->3)-alpha-D-Gal-di-trans,octa-cis-undecaprenyl diphosphate (rxn56209)
- GDP-mannose + Man10GlcNAc2-[protein]  (isomer 10A1,2,3,4B1,3,4) <=> GDP + H+ (rxn57049)
- GDP-mannose + [beta-D-Man-(1->2)-alpha-D-Man-(1->2)-alpha-D-Man-(1->3)]n-alpha-D-Man-(1->3)-alpha-D-Man-(1->3)-alpha-D-Man-(1->3)-alphaGlcNAc-PP-Und <=> GDP + H+ + alpha-D-Man-(1->3)-[alpha-D-Man-(1->3)-beta-D-Man-(1->2)-alpha-D-Man-(1->2)]n-alpha-D-Man-(1->3)-alpha-D-Man-(1->3)-alpha-D-Man-(1->3)-alphaGlcNAc-PP-Und (rxn57222)
- GDP-mannose + Phycite <=> GDP + H+ + 4-O-(beta-D-mannosyl)-erythritol (rxn57224)
- GDP-mannose + beta-D-Man-(1->3)-GlcNAc-PP-Und <=> GDP + H+ + alpha-D-Man-(1->2)-beta-D-Man-(1->3)-GlcNAc-PP-undecaprenol (rxn57316)
- 5 GDP-mannose +  <=> 5 GDP + 5 H+ + [alpha-D-Man-(1->3)-alpha-D-Man-(1->2)-alpha-D-Man-(1->2)-alpha-D-Man-(1->2)-alpha-D-Man-(1->3)]n-alpha-D-Man-(1->3)-alpha-D-Man-(1->3)-alpha-D-Man-(1->3)-alphaGlcNAc-PP-Und (rxn57318)
- GDP-mannose + {[alpha-D-Man-(1->2)-alpha-D-Man-(1->2)]-alpha-D-Man-(1->6)}60-(Man9GlcNAc2-[protein] <=> H+ + GMP (rxn57926)
- GDP-mannose + N-acetyl-alpha-D-quinovosaminyl-diphospho-ditrans,octacis-undecaprenol <=> GDP + H+ + alpha-D-mannosyl-(1->3)-N-acetyl-beta-D-quinovosaminyl-diphospho-ditrans,octacis-undecaprenol (rxn57939)
- GDP-mannose + {[alpha-D-Man-(1->2)]-alpha-D-Man-(1->6)}60-(Man9GlcNAc2-[protein] <=> GDP + H+ (rxn58424)
- 10 GDP-mannose + Man-16-Man8GlcNAc2-proteins <=> 10 GDP + 10 H+ (rxn58800)
- GDP-mannose + N-Acetyl-alpha-D-galactosaminyl-diphospho-ditrans,octacis-undecaprenol <=> GDP + H+ + beta-D-Man-(1->3)-alpha-D-GalNAc-diphospho-ditrans,octacis-undecaprenol (rxn58967)
- GDP-mannose + alpha-L-Fuc-(1->3)-alpha-D-GalNAc-PP-Und <=> GDP + H+ + alpha-D-Man-(1->3)-alpha-L-Fuc-(1->3)-alpha-D-GalNAc-PP-Und (rxn59021)
- GDP-mannose + alpha-D-Gal-(1->4)-alpha-L-rha-(1->3)-GlcNAc-PP-undecaprenol <=> GDP + H+ + beta-D-Man-(1->4)-alpha-D-Gal-(1->4)-alpha-L-rha-(1->3)-GlcNAc-PP-Und (rxn59024)
- GDP-mannose + Undecaprenyl diphospho N-acetyl-glucosamine <=> GDP + H+ + beta-D-Man-(1->3)-GlcNAc-PP-Und (rxn59069)
- GDP-mannose + [alpha-D-Man-(1->3)-alpha-D-Man-(1->2)-alpha-D-Man-(1->2)-alpha-D-Man-(1->2)-alpha-D-Man-(1->3)]n-alpha-D-Man-(1->3)-alpha-D-Man-(1->3)-alpha-D-Man-(1->3)-alphaGlcNAc-PP-Und <=> GDP + H+ + alpha-D-Man-(1->2)-[alpha-D-Man-(1->3)-alpha-D-Man-(1->2)-alpha-D-Man-(1->2)-alpha-D-Man-(1->2)-alpha-D-Man-(1->3)]n-alpha-D-Man-(1->3)-alpha-D-Man-(1->3)-alpha-D-Man-(1->3)-alphaGlcNAc-PP-Und (rxn59073)
- 3 GDP-mannose + Man3-GlcNAc-PP-undecaprenol <=> 3 GDP + 3 H+ + beta-D-Man-(1->2)-alpha-D-Man-(1->2)-alpha-D-Man-(1->3)-alpha-D-Man-(1->3)-alpha-D-Man-(1->3)-alpha-D-Man-(1->3)-alphaGlcNAc-PP-Und (rxn59296)
- GDP-mannose + beta-D-GlcNAc-(1->4)-alpha-D-GlcNAc-PP-undecaprenol <=> GDP + H+ + alpha-D-Man-(1->3)-beta-D-GlcNAc-(1->4)-alpha-D-GlcNAc-PP-undecaprenol (rxn59460)
- GDP-mannose + alpha-D-Man-(1->2)-alpha-D-Man-(1->2)-beta-D-Man-(1->3)-GlcNAc-PP-undecaprenol <=> GDP + H+ + beta-D-Man-(1->2)-alpha-D-Man-(1->2)-alpha-D-Man-(1->2)-beta-D-Man-(1->3)-GlcNAc-PP-undecaprenol (rxn59497)
- GDP-mannose + Man-13-Man-13-Man-12-Man-12-Man-Proteins <=> H+ + GMP + an alpha-D-Man-(1->3)-alpha-D-Man-(1->3)-[alpha-D-Man-6P-]-alpha-D-Man-(1->2)-alpha-D-Man-(1->2)-alpha-D-Man-3-O-(Ser/Thr)-[protein] (rxn59540)
- GDP-mannose + alpha-D-mannosyl-(1->3)-N-acetyl-beta-D-quinovosaminyl-diphospho-ditrans,octacis-undecaprenol <=> GDP + H+ + alpha-D-Man-(1->3)-alpha-D-Man-(1->3)-beta-D-QuiNAc-PP-Und (rxn59544)
- 4 GDP-mannose + P. gingivalis uncapped core I-lipid A (penta-acylated) <=> 4 GDP + 4 H+ + P. gingivalis capped core I-lipid A (penta-acylated) (rxn59665)
- GDP-mannose + phosphorylated {[alpha-D-Man-(1->2)-alpha-D-Man-(1->2)]-alpha-D-Man-(1->6)}60-(Man9GlcNAc2-[protein] <=> GDP + H+ + N-glycosylated mannoprotein (yeast) (rxn59704)
- 45 GDP-mannose + [alpha-D-Man-(1->6)]10-(Man9GlcNAc2-[protein] <=> 45 GDP + 45 H+ + [alpha-D-Man-(1->6)]60-(Man9GlcNAc2-[protein] (rxn59848)
- GDP-mannose + beta-D-Man-(1->3)-alpha-D-GalNAc-diphospho-ditrans,octacis-undecaprenol <=> GDP + H+ + alpha-D-Man-(1->2)-beta-D-Man-(1->3)-alpha-D-GalNAc-PP-Und (rxn59928)
- GDP-mannose + Man-16-Man8GlcNAc2-proteins <=> GDP + H+ (rxn60003)
- GDP-mannose + alpha-D-mannosyl-(1->3)-N-acetyl-alpha-D-galctosaminyl-1-diphospho-di-trans,octa-cis-undecaprenol <=> GDP + H+ + alpha-D-Man-(1->2)-alpha-D-Man-(1->3)-alpha-D-GalNAc-PP-Und (rxn60145)
- 3 GDP-mannose + beta-D-Man-(1->2)-alpha-D-Man-(1->2)-alpha-D-Man-(1->3)-alpha-D-Man-(1->3)-alpha-D-Man-(1->3)-alpha-D-Man-(1->3)-alphaGlcNAc-PP-Und <=> 3 GDP + 3 H+ + [beta-D-Man-(1->2)-alpha-D-Man-(1->2)-alpha-D-Man-(1->3)]n-alpha-D-Man-(1->3)-alpha-D-Man-(1->3)-alpha-D-Man-(1->3)-alphaGlcNAc-PP-Und (rxn60172)
- GDP-mannose + alpha-D-Man-(1->3)-beta-D-GlcNAc-(1->4)-alpha-D-GlcNAc-PP-undecaprenol <=> GDP + H+ + beta-D-Man-(1->4)-alpha-D-Man-(1->3)-beta-D-GlcNAc-(1->4)-alpha-D-GlcNAc-PP-Und (rxn60234)
- GDP-mannose + alpha-D-Man-(1->2)-beta-D-Man-(1->3)-GlcNAc-PP-undecaprenol <=> GDP + H+ + alpha-D-Man-(1->2)-alpha-D-Man-(1->2)-beta-D-Man-(1->3)-GlcNAc-PP-undecaprenol (rxn60261)
- 5 GDP-mannose + Man3-GlcNAc-PP-undecaprenol <=> 5 GDP + 5 H+ +  (rxn60262)
- GDP-mannose + P. gingivalis allosaminyl-phosphoglycerol-lipid A (penta-acylated) <=> GDP + H+ + P. gingivalis alpha-D-mannosyl-[allosaminyl]-phosphoglycerol-lipid A (penta-acylated) (rxn60428)
- GDP-mannose + beta-Glc-(1->4)-Kdo-(2->4)-Kdo-(2->6)-[lipid A] (Brucella) <=> GDP + H+ + beta-Glc-(1->4)-Kdo-(2->4)-[alpha-Man-(1->5)]-Kdo-(2->6)-[lipid A] (Brucella) (rxn60464)
- GDP-mannose + beta-D-Gal-(1->3)-alpha-D-GlcNAc-diphospho-ditrans,octacis-undecaprenol <=> GDP + H+ + alpha-D-Man-(1->4)-beta-D-Gal-(1->3)-alpha-D-GlcNAc-PP-Und (rxn60486)
- GDP-mannose + beta-D-Glc-(1->3)-alpha-D-GalNAc-PP-Und <=> GDP + H+ + beta-D-Man-(1->4)-beta-D-Glc-(1->3)-alpha-D-GalNAc-PP-Und (rxn60534)
- 3 GDP-mannose + P. gingivalis alpha-D-mannosyl-[allosaminyl]-phosphoglycerol-lipid A (penta-acylated) <=> 3 GDP + 3 H+ + P. gingivalis (alpha-D-mannosyl)4-[allosaminyl]-phosphoglycerol-lipid A (penta-acylated) (rxn60588)
- GDP-mannose + [alpha-D-Man-(1->6)]60-(Man9GlcNAc2-[protein] <=> GDP + H+ + {[alpha-D-Man-(1->2)]-alpha-D-Man-(1->6)}60-(Man9GlcNAc2-[protein] (rxn60619)
- GDP-mannose + alpha-D-Man-(1->2)-beta-D-Man-(1->3)-alpha-D-GalNAc-PP-Und <=> GDP + H+ + alpha-D-Man-(1->2)-alpha-D-Man-(1->2)-beta-D-Man-(1->3)-alpha-D-GalNAc-diphospho-ditrans,octacis-undecaprenol (rxn60698)
- GDP-mannose + beta-D-Glc-(1->3)-alpha-D-GlcNAc-diphospho-ditrans,octacis-undecaprenol <=> GDP + H+ + beta-D-Man-(1->3)-beta-D-Glc-(1->3)-alpha-D-GlcNAc-PP-Und (rxn60705)
- GDP-mannose + Glucomannans <=> GDP + Glucomannans (rxn60813)
- GDP-mannose + Mannan <=> GDP + Mannan (rxn60814)
- GDP-mannose + CPD-18911 <=> GDP + CPD-18911 (rxn60815)